Adenosine catabolic process (Mouse)
GO-CAM causal activity model. Organism: Mus musculus.

Activities in causal order:
1. adenosine deaminase activity, enabled by Ada [direct assay: PMID 16742956, PMID 8064675]
   occurs in: cytosol [PMID 16742956]
   part of: adenosine catabolic process (primary output allantoin) [PMID 16742956, PMID 8064675]
   provides input for step 2 (Pnp purine-nucleoside phosphorylase activity) [direct assay, mutant phenotype: PMID 11783524, PMID 16742956, PMID 8064675]

2. purine-nucleoside phosphorylase activity, enabled by Pnp [direct assay, mutant phenotype: PMID 11783524, PMID 8064675]
   occurs in: cytosol [PMID 8064675]
   part of: adenosine catabolic process (primary output allantoin) [PMID 11783524, PMID 8064675]
   provides input for step 6 (Xdh hypoxanthine dehydrogenase activity) [direct assay, mutant phenotype, sequence orthology: GO_REF:0000008, PMID 11783524, PMID 30936145, PMID 8064675]; step 3 (Xdh hypoxanthine oxidase activity) [direct assay, mutant phenotype, sequence orthology: GO_REF:0000008, PMID 11783524, PMID 30936145, PMID 8064675]

3. hypoxanthine oxidase activity, enabled by Xdh [mutant phenotype, sequence orthology: GO_REF:0000008, PMID 30936145]
   occurs in: cytosol [PMID 1619276, PMID 30936145]
   part of: adenosine catabolic process (primary output allantoin) [PMID 30936145]
   provides input for step 5 (Xdh xanthine oxidase activity) [mutant phenotype, sequence orthology: GO_REF:0000008, PMID 30936145]; step 4 (Xdh xanthine oxidase activity) [direct assay, mutant phenotype, sequence orthology: GO_REF:0000008, PMID 12502743, PMID 1590774, PMID 29895374, PMID 30936145, PMID 8226898]

4. xanthine oxidase activity, enabled by Xdh [direct assay, mutant phenotype: PMID 12502743, PMID 1590774, PMID 29895374, PMID 30936145, PMID 8226898]
   occurs in: cytosol [PMID 1590774, PMID 29895374, PMID 8226898]
   part of: adenosine catabolic process (primary output allantoin) [GO_REF:0000008, PMID 30936145]
   provides input for step 8 (Uox urate oxidase activity) [direct assay, mutant phenotype: PMID 12502743, PMID 1590774, PMID 16462750, PMID 29895374, PMID 30936145, PMID 8226898]

5. xanthine oxidase activity, enabled by Xdh [sequence orthology: GO_REF:0000008]
   occurs in: peroxisome [GO_REF:0000008]
   part of: adenosine catabolic process (primary output allantoin) [PMID 1619276]
   provides input for step 8 (Uox urate oxidase activity) [direct assay, sequence orthology: GO_REF:0000008, PMID 16462750]

6. hypoxanthine dehydrogenase activity, enabled by Xdh [mutant phenotype, sequence orthology: GO_REF:0000008, PMID 30936145]
   occurs in: cytosol [PMID 1590774]
   part of: adenosine catabolic process (primary output allantoin) [PMID 30936145]
   provides input for step 7 (Xdh xanthine dehydrogenase activity) [direct assay, mutant phenotype, sequence orthology: GO_REF:0000008, PMID 12502743, PMID 1590774, PMID 29895374, PMID 30936145, PMID 8226898]

7. xanthine dehydrogenase activity, enabled by Xdh [direct assay, mutant phenotype: PMID 12502743, PMID 1590774, PMID 29895374, PMID 8226898]
   occurs in: cytosol [PMID 31659168]
   part of: adenosine catabolic process (primary output allantoin) [PMID 12502743, PMID 1590774, PMID 29895374, PMID 8226898]
   provides input for step 8 (Uox urate oxidase activity) [direct assay, mutant phenotype: PMID 12502743, PMID 1590774, PMID 16462750, PMID 29895374, PMID 8226898]

8. urate oxidase activity, enabled by Uox [direct assay: PMID 16462750]
   occurs in: peroxisome [PMID 16462750]
   part of: adenosine catabolic process (primary output allantoin) [PMID 16462750]
   provides input for step 9 (Urah hydroxyisourate hydrolase activity) [direct assay: PMID 16462750]

9. hydroxyisourate hydrolase activity, enabled by Urah [direct assay: PMID 16462750]
   occurs in: peroxisome [PMID 16462750]
   part of: adenosine catabolic process (primary output allantoin) [PMID 16462750]
   provides input for step 10 (Urad 2-oxo-4-hydroxy-4-carboxy-5-ureidoimidazoline decarboxylase activity) [direct assay: PMID 16462750]

10. 2-oxo-4-hydroxy-4-carboxy-5-ureidoimidazoline decarboxylase activity, enabled by Urad [direct assay: PMID 16462750]
   occurs in: peroxisome [PMID 16462750]
   output: allantoin [PMID 16462750]
   part of: adenosine catabolic process (primary output allantoin) [PMID 16462750]

Gene products: Ada, Pnp, Uox, Urad, Urah, Xdh